Pathway figure: Mammalian autophagy-lysosomal pathway (ALP)
Paper: On the Role of Basal Autophagy in Adult Neural Stem Cells and Neurogenesis. Lucía Casares-Crespo, et al. Front Cell Neurosci. 2018;12:339. PMC6187079, F1
Candidate Homo sapiens genes, from OCR of the figure and alias matching: TFEB, MTOR, ATG101, ATG13, ULK1, ATG14, AMBRA1, EVA1A, HDAC6, NBR1, ATG12, SQSTM1, CTNNB1, ATG7, NOTCH1, ATG3, ATG10
Candidate Mus musculus genes, from OCR of the figure and alias matching: Tfeb, Mtor, Atg101, Atg13, Ulk1, Atg14, Ambra1, Eva1a, Hdac6, Nbr1, Atg12, Sqstm1, Ctnnb1, Atg7, Notch1, Atg3, Atg10, Rab7

Caption: The mammalian autophagy-lysosomal pathway (ALP). Under glucose starvation, AMP activated protein kinase (AMPK) promotes autophagy by directly activating uncoordinated 51-like kinase 1 (ULK1) and transcription factor EB (TFEB) translocates to the nucleus to induce the transcription of several lysosomal genes. Under nutrient sufficiency, high mammalian target of rapamycin (mTOR) activity prevents ULK1 activation and phosphorylates TFEB that remains in the cytoplasm. The ULK1 activation leads to the formation of ULK1-ATG13-FIP200-ATG101 complex, which in turn triggers the class III phosphatidylinositol 3-kinase (PI3K) complex formation. Both complexes participate in the formation of the endoplasmic reticulum cradle, from which the IM (isolation membrane) grows. Two ubiquitin-like conjugating systems are responsible for autophagosome formation: the ATG12-ATG5-ATG16L1 system and the microtubule-associated protein 1 light chain 3 (LC3) system, while ATG9 transmembrane protein collaborates in the delivery of lipids, and in the elongation and closure of the autophagosome. The ATG complex is recruited to the pre-autophagosomal membrane by Eva1a/TMEM166. Cargo recruitment is achieved thanks to a variety of receptor proteins for ubiquitinated proteins such as p62/SQSTM1, histone deacetylase 6 (HDAC6) and NBR1. Finally, the proteins LAMPs, RAB7 and HDAC6 regulate autophagosome fusion with lysosomes, and the lysosomal acidic hydrolases are responsible for degrading the autophagy cargo. Autophagy proteins whose function has been analyzed in relation to adult neurogenesis are highlighted in red (see also Table ). β-catenin and Notch1 (signaling pathway components) are degraded through autophagy during embryonic neurogenesis and are shown in green. This figure was produced using images from Servier Medical Art, licensed under a Creative Commons Attribution 3.0 Unported License. http://smart.servier.com.
